Organism: Bacillus subtilis 168
Source: SubtiWiki

Genes in order:
1. ytcA (BSU_30860): unknown
2. ytcB (BSU_30870): putative UDP-glucose epimerase
3. ytcC (BSU_30880): sporulation protein

Repressed by: gerE
Sigma factor: sigK

Operon: ytcA to ytcC operon
